Equation: nitroethane + O2 + H2O = acetaldehyde + nitrite + H2O2 + H(+)
Left side:
- nitroethane: CHEBI:16268; formula C2H5NO2, charge 0; SMILES CC[N+](=O)[O-]
- O2 [dioxygen]: CHEBI:15379; formula O2, charge 0; SMILES O=O
- H2O [water]: CHEBI:15377; formula H2O, charge 0; SMILES O
Right side:
- acetaldehyde: CHEBI:15343; formula C2H4O, charge 0; SMILES CC=O
- nitrite: CHEBI:16301; formula NO2, charge -1; SMILES O=N[O-]
- H2O2 [hydrogen peroxide]: CHEBI:16240; formula H2O2, charge 0; SMILES OO
- H(+) [hydron]: CHEBI:15378; formula H, charge 1; SMILES [H+]
Reaction SMILES (left to right): CC[N+](=O)[O-].O=O.[H]O[H]>>[H]C(C)=O.O=N[O-].[H]OO[H].[H+]
Status: approved, chemically balanced.
Specific form of: a primary nitroalkane + O2 + H2O = an aldehyde + nitrite + H2O2 + H(+) (RHEA:20976)

Literature: PMID:22538, PMID:15713081, PMID:20481475, PMID:12862464

Enzyme classification: EC 1.7.3.1, nitroalkane oxidase
Gene Ontology function: GO:0052664 nitroalkane oxidase activity
Cross-references: MetaCyc NITROETHANE-OXIDASE-RXN; KEGG R00799
Rhea entry RHEA:50772.
